MNXR121554: reaction in the MetaNetX namespace

Reaction: 10-formyl-tetrahydromethanopterin + H(+) = 5,10-methenyl-5,6,7,8-tetrahydromethanopterin + H2O
Mass and charge balanced.
Compounds:
- 10-formyl-tetrahydromethanopterin (MNXM1100827; metacycM:CPD-19570), C31H42N6O17P, charge -3, SMILES C[C@@H]1NC2=C(N[C@H]1[C@@H](C)N(C=O)C1=CC=C(C[C@H](O)[C@H](O)[C@H](O)CO[C@H]3O[C@H](COP(=O)([O-])O[C@@H](CCC(=O)[O-])C(=O)[O-])[C@@H](O)[C@H]3O)C=C1)C(=O)NC(N)=N2
- H(+) (MNXM1; mnx:PROTON), H, charge 1, SMILES [H+]
- 5,10-methenyl-5,6,7,8-tetrahydromethanopterin (MNXM740011; chebi:58337), C31H41N6O16P, charge -2, SMILES C[C@@H]1NC2=C(C(=O)NC(N)=N2)[N+]2=CN(C3=CC=C(C[C@H](O)[C@H](O)[C@H](O)CO[C@H]4O[C@H](COP(=O)([O-])O[C@@H](CCC(=O)[O-])C(=O)[O-])[C@@H](O)[C@H]4O)C=C3)[C@H](C)[C@@H]12
- H2O (WATER; mnx:WATER), H2O, charge 0, SMILES [H]O[H]

The same reaction in each source database:
- MetaCyc RXN-18265: 5,10-methenyltetrahydromethanopterin + H2O => 10-formyl-tetrahydromethanopterin + H+
- ModelSEED rxn48522: H2O + 5,10-Methenyltetrahydromethanopterin = H+ + 10-formyl-5,6,7,8-tetrahydromethanopterin
